syndecan proteoglycan
Organism: Homo sapiens
Source: HPMR, functional category of intercellular communication
Parent category: receptor

Members (3):
SDC1, SDC2, SDC3